Organism: Nostoc sp. (strain PCC 7120 / SAG 25.82 / UTEX 2576)

Sub-pathway: L-homocysteine from S-adenosyl-L-homocysteine
Step 1 of 1: Adenosylhomocysteinase, gene ahcY (alr1414), UniProt Q8YX05, EC 3.13.2.1
  S-adenosyl-L-homocysteine + H2O = L-homocysteine + adenosine [RHEA:21708]
  Cofactors: NAD(+)
  Location: Cytoplasm
  Function: May play a key role in the regulation of the intracellular concentration of adenosylhomocysteine.
  Evidence for the pathway: by sequence model

Pathway: L-homocysteine biosynthesis (amino-acid biosynthesis) in Nostoc sp. (strain PCC 7120 / SAG 25.82 / UTEX 2576).
